# aldehyde:NADP+ oxidoreductase
KEGG reaction R02537

[Equation]
Phenylacetaldehyde + NADP+ + H2O <=> Phenylacetic acid + NADPH + H+

[Compounds]
* H2O (C00001, H2O)
* NADPH (C00005, C21H30N7O17P3)
* NADP+ (C00006, C21H29N7O17P3)
* H+ (C00080, H)
* Phenylacetaldehyde (C00601, C8H8O)
* Phenylacetic acid (C07086, C8H8O2)

[Substrate-product pairs]
* NADPH / NADP+ (RC00001)
* Phenylacetaldehyde / Phenylacetic acid (RC00080)

[Pathways]
* Phenylalanine metabolism (map00360)
* Metabolic pathways (map01100)
* Microbial metabolism in diverse environments (map01120)

[Enzymes]
* aldehyde dehydrogenase [NAD(P)+] (EC 1.2.1.5)

[Orthologs]
* aldehyde dehydrogenase (NAD(P)+) (ALDH3, K00129): human ALDH3A1, ALDH1A3, ALDH3B1, ALDH3B2

[Comment]
* NAD+ (see R02536)
